MNXR206600: reaction in the MetaNetX namespace

Reaction: (3E,5Z,8Z)-tetradecatrienoyl-CoA = trans-2-cis,cis-5,8-tetradecatrienoyl-CoA
Mass and charge balanced.
Compounds:
- (3E,5Z,8Z)-tetradecatrienoyl-CoA (MNXM1413004; chebi:233828), C35H52N7O17P3S, charge -4, SMILES CCCCC/C=C\C/C=C\C=C\CC(=O)SCCNC(=O)CCNC(=O)[C@H](O)C(C)(C)COP(=O)([O-])OP(=O)([O-])OC[C@H]1O[C@@H](N2C=NC3=C2N=CN=C3N)[C@H](O)[C@@H]1OP(=O)([O-])[O-]
- trans-2-cis,cis-5,8-tetradecatrienoyl-CoA (MNXM1560318; vmhM:CE2432), C35H52N7O17P3S, charge -4, SMILES CCCCC/C=C/C/C=C/C/C=C/C(=O)SCCN=C([O-])CCN=C([O-])[C@@H](O)C(C)(C)COP(=O)(O)OP(=O)(O)OC[C@@H]1O[C@H](N2C=NC3=C(N)N=CN=C32)[C@@H](O)[C@H]1OP(=O)([O-])[O-]

The same reaction in each source database:
- VMH RE2999M: trans-2-cis,cis-5,8-tetradecatrienoyl-CoA => (3E,5Z,8Z)-tetradecatrienoyl-CoA
